Organism: Homo sapiens
Source: HPA subcellular, additional location

Members (9):
ARHGAP10, GCH1, HEY1, MLX, RANBP17, TFDP1, ZBTB9, ZDHHC16, ZNF484

Category: Cytosol;Nuclear membrane